Gluconeogenesis in Histophilus somni (strain 129Pt) (Haemophilus somnus)

Class: Carbohydrate biosynthesis

Member: Fructose-1,6-bisphosphatase class 1, gene fbp (HS_1248), UniProt Q0I4Y5, EC 3.1.3.11
  beta-D-fructose 1,6-bisphosphate + H2O = beta-D-fructose 6-phosphate + phosphate [RHEA:11064]
  Cofactors: Mg(2+)
  Location: Cytoplasm
  Evidence for the pathway: by sequence model
Member: Phosphoenolpyruvate carboxykinase (ATP), gene pckA (HS_1628), UniProt Q0I554, EC 4.1.1.49
  oxaloacetate + ATP = phosphoenolpyruvate + ADP + CO2 [RHEA:18617]
  Cofactors: Mn(2+)
  Location: Cytoplasm
  Evidence for the pathway: by sequence model
Member: Glucose-6-phosphate isomerase, gene pgi (HS_0938), UniProt Q0I3C7, EC 5.3.1.9
  alpha-D-glucose 6-phosphate = beta-D-fructose 6-phosphate [RHEA:11816]
  Location: Cytoplasm
  Evidence for the pathway: by sequence model
Member: Triosephosphate isomerase, gene tpiA (HS_1591), UniProt Q0I591, EC 5.3.1.1
  D-glyceraldehyde 3-phosphate = dihydroxyacetone phosphate [RHEA:18585]
  Location: Cytoplasm
  Evidence for the pathway: by sequence model
